Category: IL17 family
Organism: Homo sapiens
Source: ICELLNET, subfamily

Members (9):
1. IL17A, IL17B, IL17C, IL17F, IL17RA, IL17RB, IL17RC, IL17RE, IL25